Pathway: oxidative phosphorylation
Organism: Coturnix japonica (Japanese quail) (Coturnix coturnix japonica)

Class: Energy metabolism

Member: Cytochrome c oxidase subunit 1, gene MT-CO1, UniProt P24984, EC 7.1.1.9
  4 Fe(II)-[cytochrome c] + O2 + 8 H(+)(in) => 4 Fe(III)-[cytochrome c] + 2 H2O + 4 H(+)(out) [RHEA:11436]
  Cofactors: heme, Cu cation
  Location: Mitochondrion inner membrane; Multi-pass membrane protein
  Evidence for the pathway: by similarity
